Arf3: innate immunity interactions
Curated in InnateDB. Organism: Mus musculus.

- Eed physically associates with Arf3 (physical association). coimmunoprecipitation, stem cell, embryo, PMID 24457600